A compound

Properties
* Formula: C20H30O4
* Exact mass: 334.2144
* Mol weight: 334.45

Reactions
* Prostaglandin A2 <=> this compound (R05056)
* Prostaglandin B2 <=> this compound (R05057)

Pathways
* Arachidonic acid metabolism (map00590)
* Metabolic pathways (map01100)
* Serotonergic synapse (map04726)

Classification
* Compounds with biological roles > Lipids > Eicosanoids > Prostaglandins
* Lipids > FA  Fatty acyls > FA03 Eicosanoids > FA0301 Prostaglandins

Name of this compound: Prostaglandin C2
KEGG compound C05955
Also called: PGC2

Cross-references
* PubChem: 8239
* ChEBI: 27555
* LIPIDMAPS: LMFA03010133
* J-GLOBAL: J10.364K
